Pathway: UDP-alpha-D-glucuronate biosynthesis
Organism: Streptococcus pyogenes serotype M18 (strain MGAS8232)

Class: Nucleotide-sugar biosynthesis

Sub-pathway: UDP-alpha-D-glucuronate from UDP-alpha-D-glucose
Step 1 of 1: UDP-glucose 6-dehydrogenase, gene hasB (spyM18_2237), UniProt Q8NKX0, EC 1.1.1.22
  UDP-alpha-D-glucose + 2 NAD(+) + H2O = UDP-alpha-D-glucuronate + 2 NADH + 3 H(+) [RHEA:23596]
